OPRD1 (opioid receptor, delta 1)
Signalling relations curated in SPIKE. Organism: Homo sapiens.

Member of: Rhodopsin-gamma (family)
Interacts with: VOPP1 [PMID 15086532]